Ortholog: guanosine-3',5'-bis(diphosphate) 3'-pyrophosphohydrolase
KEGG ortholog K21138
Symbol: HDDC3
EC: 3.1.7.2

Reactions catalysed
* Guanosine 3',5'-bis(diphosphate) + H2O <=> GDP + Diphosphate (R00336)

Pathways
* Purine metabolism (map00230)
* Metabolic pathways (map01100)

Functional classification
* Enzymes > 3. Hydrolases > 3.1  Acting on ester bonds > 3.1.7  Diphosphoric-monoester hydrolases > 3.1.7.2  guanosine-3',5'-bis(diphosphate) 3'-diphosphatase

Genes in model organisms
* Homo sapiens (human): HDDC3
* Mus musculus (house mouse): Hddc3
* Drosophila melanogaster (fruit fly): Mesh1
* Caenorhabditis elegans (nematode): ZK909.3
* Rattus norvegicus (rat): Hddc3
* Danio rerio (zebrafish): hddc3

Cross-references
* GO: 0008893

References
* Sun D et al. A metazoan ortholog of SpoT hydrolyzes ppGpp and functions in starvation responses. Nat Struct Mol Biol 17:1188-94 (2010) doi:10.1038/nsmb.1906
